MNXR114519: S-adenosyl-L-methionine:[protein]-L-arginine N-methyltransferase ([protein]-N5-methyl-L-arginine-forming)

Reaction: S-adenosyl-L-homocysteine (MNXM1102167) + Protein N5-methyl-L-arginine (MNXM168926) + H(+) (MNXM1) = S-adenosyl-L-methionine (MNXM1363767) + Protein-L-arginine (MNXM146517)
Mass and charge balanced.
Compounds:
- S-adenosyl-L-homocysteine (MNXM1102167; chebi:57856), C14H20N6O5S, charge 0, SMILES NC1=NC=NC2=C1N=CN2[C@@H]1O[C@H](CSCC[C@H]([NH3+])C(=O)[O-])[C@@H](O)[C@H]1O
- Protein N5-methyl-L-arginine (MNXM168926; keggC:C21190), C8H15N5O2*2, charge 0, SMILES [*]NC(=O)[C@H](CCCN(C)C(=N)N)NC([*])=O
- H(+) (MNXM1; mnx:PROTON), H, charge 1, SMILES [H+]
- S-adenosyl-L-methionine (MNXM1363767; chebi:59789), C15H23N6O5S, charge 1, SMILES C[S+](CC[C@H]([NH3+])C(=O)[O-])C[C@H]1O[C@@H](N2C=NC3=C2N=CN=C3N)[C@H](O)[C@@H]1O
- Protein-L-arginine (MNXM146517; keggC:C00613), C7H13N5O2*2, charge 0, SMILES [*]NC(=O)[C@H](CCCNC(=N)N)NC([*])=O
EC numbers: 2.1.1.322 (type IV protein arginine methyltransferase)

The same reaction in each source database:
- KEGG R11221 (S-adenosyl-L-methionine:[protein]-L-arginine N-methyltransferase ([protein]-N5-methyl-L-arginine-forming)): S-Adenosyl-L-methionine + Protein-L-arginine <=> S-Adenosyl-L-homocysteine + Protein N5-methyl-L-arginine
